Pathway figure: Chemical structures of PSI-352938 and its potential metabolites and the proposed metabolic pathway of PSI-352938 activation
Paper: Metabolic Activation of the Anti-Hepatitis C Virus Nucleotide Prodrug PSI-352938. Congrong Niu, et al. Antimicrob Agents Chemother. 2012 Jul;56(7):3767-3775. PMC3393470, Fig 1
Candidate Homo sapiens genes, from OCR of the figure and alias matching: CYP3A4, GUK1, ADA

Caption: Chemical structures of PSI-352938 and its potential metabolites and the proposed metabolic pathway of PSI-352938 activation. Thick arrows represent primary pathway, and dotted arrows represent slow processes. *, PK and 3PGK can also catalyze this reaction, but NDPK is the primary enzyme.
